Pathway: L-isoleucine biosynthesis
Organism: Paracoccus denitrificans (strain Pd 1222)

Class: Amino-acid biosynthesis

Sub-pathway: L-isoleucine from 2-oxobutanoate
Step 2 of 4: Ketol-acid reductoisomerase (NADP(+)), gene ilvC (Pden_1760), UniProt A1B2W3, EC 1.1.1.86
  (2R)-2,3-dihydroxy-3-methylbutanoate + NADP(+) = (2S)-2-acetolactate + NADPH + H(+) [RHEA:22068]
  (2R,3R)-2,3-dihydroxy-3-methylpentanoate + NADP(+) = (S)-2-ethyl-2-hydroxy-3-oxobutanoate + NADPH + H(+) [RHEA:13493]
  Cofactors: Mg(2+)
  Function: Involved in the biosynthesis of branched-chain amino acids (BCAA). Catalyzes an alkyl-migration followed by a ketol-acid reduction of (S)-2-acetolactate (S2AL) to yield (R)-2,3-dihydroxy-isovalerate. In the isomerase reaction, S2AL is rearranged via a Mg-dependent methyl migration to produce 3-hydroxy-3-methyl-2-ketobutyrate (HMKB). In the reductase reaction, this 2-ketoacid undergoes a metal-dependent reduction by NADPH to yield (R)-2,3-dihydroxy-isovalerate.
  Evidence for the pathway: by sequence model
Step 3 of 4: Dihydroxy-acid dehydratase, gene ilvD (Pden_2933), UniProt A1B673, EC 4.2.1.9
  (2R)-2,3-dihydroxy-3-methylbutanoate => 3-methyl-2-oxobutanoate + H2O [RHEA:24809]
  (2R,3R)-2,3-dihydroxy-3-methylpentanoate => (S)-3-methyl-2-oxopentanoate + H2O [RHEA:27694]
  Cofactors: [2Fe-2S] cluster, Mg(2+)
  Function: Functions in the biosynthesis of branched-chain amino acids. Catalyzes the dehydration of (2R,3R)-2,3-dihydroxy-3-methylpentanoate (2,3-dihydroxy-3-methylvalerate) into 2-oxo-3-methylpentanoate (2-oxo-3-methylvalerate) and of (2R)-2,3-dihydroxy-3-methylbutanoate (2,3-dihydroxyisovalerate) into 2-oxo-3-methylbutanoate (2-oxoisovalerate), the penultimate precursor to L-isoleucine and L-valine, respectively.
  Evidence for the pathway: by sequence model
